Paradoxical roles of miR-4295 in human cancer: Implications in pathogenesis and personalized medicine
The paradoxical roles of miR-4295 in human cancer: Implications in pathogenesis and personalized medicine. Yin Li, et al. Genes Dis. 2022 May;9(3):638-647. PMC9243315, F2

miR-4295 plays a role in multiple cancers through different pathways. miR-4295 inhibits the expression of TP63 and BTG1 in bladder cancer, and inhibites the expression of USP28 to exert a tumor suppressing effect. miR-4295 also promotes the expression of CDKN1A in prostate cancer. In gastric cancer, miR-4295 down-regulates the expression of BAX and Caspase-3 and inhibits EREG/PI3K/Akt signaling pathway by targeted down-regulation of LRIG1. miR-4295 inhibits GPC5 expression and promotes Wnt/β-catenin signaling pathway in pancreatic ductal adenocarcinoma. In IH, miR-4295 up-regulates the expression of VEGF-A, VEGF, FLT1, FOXF1 and FLT2. In gliomas, miR-4295 reduces the expression of RUNX3. In HNSCC, miR-4295 reduced the expression of NPTX1. In osteosarcoma, up-regulation of miR-4295 reduce the expression of PTPN14 to promote oncogenesis. In non-small cell lung cancer, low expression of miR-4295 reduces the expression of SOS2 and EREG, whereas miR-4295 inhibits the expression of USP28 in non-small cell lung cancer, and acting as a tumor suppressor.

Candidate Homo sapiens genes, from OCR of the figure and alias matching: ERBB2, USP28, SOS2, EREG, PTPN14, VEGFA, NPTX1, IH, RUNX3, MIR4295, TP63, PC, GC, BTG1, BAX, GPC5, EGFR, CTNNB1
